Mometasone Furoate
Homo sapiens, Comparative Toxicogenomics Database, MeSH D000068656

Mometasone Furoate results in increased activity of protein:
- ABCG2 (PMID 16442095)
- HSF1 (PMID 34170685)
- TAT (PMID 19422381)

Mometasone Furoate binds to protein:
- NR3C1, NR3C2, PGR (PMID 19422381)

Mometasone Furoate results in decreased secretion of protein:
- IL10, TNF (PMID 9819297)

Mometasone Furoate results in decreased activity of protein:
- CYP2C8 (PMID 15601807)

Mometasone Furoate results in increased expression of protein:
- F3 (PMID 25569083)

Interactions in context:
- Mometasone Furoate inhibits the reaction [ABCB1 protein results in decreased susceptibility to Doxorubicin] (PMID 16442095)
- Mometasone Furoate inhibits the reaction [ABCB1 protein results in increased export of fluorexon] (PMID 16442095)
- Mometasone Furoate inhibits the reaction [ABCG2 protein results in increased export of Mitoxantrone] (PMID 16442095)
- Mometasone Furoate inhibits the reaction [IL1B protein results in increased secretion of CSF2 protein] (PMID 10460758)
- Mometasone Furoate inhibits the reaction [endotoxin, Escherichia coli results in increased secretion of IL12B protein] (PMID 19422381)
- Mometasone Furoate binds to and results in increased activity of PGR protein (PMID 15189034)
- Mometasone Furoate inhibits the reaction [TNF protein results in increased expression of VCAM1 protein] (PMID 10100995)

Effects on cell and tissue processes:
- Mifepristone inhibits the reaction [Mometasone Furoate results in decreased apoptotic process], in Neutrophils (PMID 12127907)
- Mifepristone inhibits the reaction [Mometasone Furoate results in increased apoptotic process], in Eosinophils (PMID 12127907)
- [Mometasone Furoate binds to NR3C1 protein] which results in decreased apoptotic process, in Neutrophils (PMID 12127907)
- [Mometasone Furoate binds to NR3C1 protein] which results in increased apoptotic process, in Eosinophils (PMID 12127907)
- Mometasone Furoate inhibits the reaction [TNF protein results in decreased apoptotic process], in Eosinophils (PMID 12127907)
- Mometasone Furoate promotes the reaction [CSF2 results in decreased apoptotic process], in Neutrophils (PMID 12127907)
- Mometasone Furoate promotes the reaction [Leukotriene B4 results in decreased apoptotic process], in Neutrophils (PMID 12127907)
- Mometasone Furoate results in decreased apoptotic process, in Neutrophils (PMID 12127907)
- Mometasone Furoate results in increased apoptotic process, in Eosinophils (PMID 12127907)
